One subsystem of iJN1463, a genome-scale metabolic model of Pseudomonas putida KT2440: 4 reactions and 5 genes.

1. Guanosine 3'-diphosphate 5'-triphosphate 3'-diphosphatase, EC 3.1.7.2
   Guanosine 3'-diphosphate 5'-triphosphate + H2O => GTP + Diphosphate  (cytosol)
   Genes: spoT

2. Glutathione hydralase (periplasmic), EC 3.4.19.13
   Reduced glutathione + H2O => Cys Gly + L-Glutamate  (periplasm)
   Genes: PP_3535 or ggt

3. Lipoyl(octanoyl) transferase
   H+ + Octanoyl-ACP (n-C8:0ACP) => Acyl carrier protein + Octanoate (protein bound)  (cytosol)
   Genes: lipB

4. Lipoate synthase
   [4Fe-4S] iron-sulfur cluster + 2 S-Adenosyl-L-methionine + H+ + Nicotinamide adenine dinucleotide + Octanoate (protein bound) => [2Fe-2S] iron-sulfur cluster + 2 5'-Deoxyadenosine + 2 Fe2+ + Lipoate (protein bound) + 2 L-Methionine + Nicotinamide adenine dinucleotide - reduced  (cytosol)
   Genes: lipA

Genes: spoT, PP_3535, ggt, lipB, lipA

Subsystem: Cofactor and Prosthetic Group Biosynthesis